SMARCE1: pathway-derived functional interactions
Reactome functional interaction network. Organism: Homo sapiens.

SMARCE1 acts on [catalysis, same complex, shared input] TCF7L1, TCF7L2.
SMARCE1 acts on [catalysis] AXIN1, CCND1, EN1, EN2, H3-3A, H3C1, H3C15, H4C1, MMP7, MYC, MYCL, MYCN, PPARD, TBXT.
SMARCE1 is acted on by [expression control, same complex, shared input] BCL11A.
SMARCE1 is acted on by [expression control, same reaction] IRF4.
SMARCE1 is acted on by [expression control] BATF, EBF1, NFKB1, PAX5, RAD21, SP1, TCF12.
SMARCE1 is functionally linked, without direction, to [same complex, shared input] ACTB, ACTL6A, ACTL6B, ARID1A, ARID1B, ARID2, BCL11B, BCL7A, BCL7B, BCL7C, BCL9, BRD7, C19ORF84, CHD3, CHD4, CREBBP, CTNNB1, DNMT3A, DNMT3L, DPF1, DPF2, DPF3, EP300, ESR2, HDAC1, HDAC2, LEF1, MBD3, MITF, MTA1, MTA2, MTA3, PBRM1, PHF10, PIWIL4, PYGO1, PYGO2, RBBP4, RBBP7, SMAD1, SMAD4, SMARCA2, SMARCA4, SMARCB1, SMARCC1, SMARCC2, SMARCD1, SMARCD2, SMARCD3, SPOCD1, SS18, SS18L1, ZNF14.
SMARCE1 is functionally linked, without direction, to [same reaction] AR, USF1, ZMIZ2.